UGT2B17
Organism: Homo sapiens
Identifier: O75795
Protein name: UDP-glucuronosyltransferase 2B17

Regulation collected from pathway and interaction resources:
- AR (Androgen receptor) represses transcription of UGT2B17 [ExTRI, HOCOMOCO, IntAct, NTNU.Curated, DoRothEA confidence C; PMID 18281521, 26175416]
- FOXA1 (Hepatocyte nuclear factor 3-alpha) induces transcription of UGT2B17 [DoRothEA-A, ExTRI, GEREDB, HTRI, HTRIdb, NTNU.Curated, TRRUST, DoRothEA confidence A; PMID 20628005, 20736324]
- HNF1A (Hepatocyte nuclear factor 1-alpha) induces transcription of UGT2B17 [DoRothEA-A, ExTRI, GEREDB, HTRI, HTRIdb, NTNU.Curated, TRRUST, DoRothEA confidence A; PMID 11191885, 12065766]
- CDX2 (Homeobox protein CDX-2) induces transcription of UGT2B17 [ARACNe-GTEx, TRRUST, DoRothEA confidence D; PMID 20070244]
- FOXA2 (Hepatocyte nuclear factor 3-beta) induces transcription of UGT2B17 [Pavlidis2021; PMID 25667220]
- NCOR1 (Nuclear receptor corepressor 1) induces transcription of UGT2B17 [IntAct; PMID 26175416]
- NCOR2 (Nuclear receptor corepressor 2) induces transcription of UGT2B17 [IntAct; PMID 26175416]
- PBX2 (Pre-B-cell leukemia transcription factor 2) represses transcription of UGT2B17 [DoRothEA-A, ExTRI, HOCOMOCO, HTRI, HTRIdb, NTNU.Curated, TRRUST, DoRothEA confidence A; PMID 12065766]
- PKNOX1 (Homeobox protein PKNOX1) induces transcription of UGT2B17 [HTRI, HTRIdb, DoRothEA confidence D; PMID 12065766]
- Transcription factors without a cited paper, each regulates transcription of UGT2B17: JUN [HOCOMOCO, RegNetwork, TRED, DoRothEA confidence C]
- hsa-miR-125b targets the mRNA of UGT2B17 [miRecords; PMID 18056640]
- Small molecules without a cited paper, each acts on UGT2B17: 117947097, 5311 [CancerDrugsDB]

Intercellular roles and location: intracellular, transmembrane